Relations between molecules in a Homo sapiens pathway from INOH.
The pairs below are inferred automatically from reactions and complexes. Any citations are for those, not for the pair itself. Where INOH names a whole class, such as kinases, every member is listed, tested or not.

Each of 3-Phospho-hydroxy-pyruvic acid, 3-phospho-D-glyceric acid is consumed under control of PHGDH.
3-Phospho-hydroxy-pyruvic acid is used to produce 3-phospho-D-glyceric acid.
3-phospho-D-glyceric acid is used to produce 3-Phospho-hydroxy-pyruvic acid.
PHGDH controls production of 3-Phospho-hydroxy-pyruvic acid, 3-phospho-D-glyceric acid.

Genes (1): PHGDH
Small molecules (2): 3-Phospho-hydroxy-pyruvic acid; 3-phospho-D-glyceric acid

Pathway: NAD+ + D-Glycerate 3-phosphate = NADH + 3-Phospho-hydroxy-pyruvic acid ( Glycine and Serine metabolism )